Ortholog: F-type H+-transporting ATPase subunit b
KEGG ortholog K02109
Symbol: ATPF0B, atpF

Pathways:
* Oxidative phosphorylation (map00190)
* Photosynthesis (map00195)
* Metabolic pathways (map01100)

Modules:
* F-type ATPase, prokaryotes and chloroplasts (M00157)

Functional classification:
* KEGG Orthology (KO) > Brite Hierarchies > Protein families: metabolism > Photosynthesis proteins
* Photosynthesis proteins > Photosystem and electron transport system > F-type ATPase [OT]

Genes in model organisms:
* Arabidopsis thaliana (thale cress): AT2G07707, PDE334, atpF, atp8
* Escherichia coli K-12 MG1655: atpF
* Bacillus subtilis subsp. subtilis 168: atpF
* Oryza sativa japonica (Japanese rice): atpF, 4332431, orfB
* Mycobacterium tuberculosis H37Rv: atpF, atpH
* Pseudomonas aeruginosa PAO1: atpF
* Synechocystis sp. PCC 6803: atpG, atpF

Cross-references:
* COG: COG0711
* TC: 3.A.2.1

References:
* Kanazawa H et al. Nucleotide sequence of the genes for F0 components of the proton-translocating ATPase from Escherichia coli: prediction of the primary structure of F0 subunits. Biochem Biophys Res Commun 103:613-20 (1981) PMID:6277311
